Organism: Nitratidesulfovibrio vulgaris (strain DP4) (Desulfovibrio vulgaris)

Member: Bifunctional protein FolD, gene folD (Dvul_2658), UniProt A1VGV4, EC 1.5.1.5, 3.5.4.9
  (6R)-5,10-methylene-5,6,7,8-tetrahydrofolate + NADP(+) = (6R)-5,10-methenyltetrahydrofolate + NADPH [RHEA:22812]
  (6R)-5,10-methenyltetrahydrofolate + H2O = (6R)-10-formyltetrahydrofolate + H(+) [RHEA:23700]
  Evidence for the pathway: by sequence model
Member: Serine hydroxymethyltransferase, gene glyA (Dvul_1854), UniProt A1VEK5, EC 2.1.2.1
  (6R)-5,10-methylene-5,6,7,8-tetrahydrofolate + glycine + H2O = (6S)-5,6,7,8-tetrahydrofolate + L-serine [RHEA:15481]
  Cofactors: pyridoxal 5'-phosphate
  Location: Cytoplasm
  Evidence for the pathway: by sequence model

Pathway: tetrahydrofolate interconversion (one-carbon metabolism) in Nitratidesulfovibrio vulgaris (strain DP4) (Desulfovibrio vulgaris).
